Pathway figure: A novel Rtg2p activity regulates nitrogen catabolism in yeast
Paper: A novel Rtg2p activity regulates nitrogen catabolism in yeast. Michael M. Pierce, et al. Proc Natl Acad Sci U S A. 2001 Nov 6;98(23):13213-13218. PMC60850, Figure 1
Text mining of the figure suggests these Homo sapiens genes: GATA3, GATA2, RORC, GATA5, GATA4, GATA1, GATA6

Caption: NCR. In the presence of a good nitrogen source, such as ammonia, the cytoplasmic protein Ure2p binds to Gln3p and prevents its entrance into the nucleus. Gln3p is a DNA-binding positive transcription regulator required for the expression of multiple genes (such as DAL5) involved in transport or assimilation of poor nitrogen sources (such as allantoate). Dal5p, the allantoate transporter, also takes up the chemically similar USA, an intermediate in the uracil biosynthetic pathway. Cells blocked in aspartate transcarbamylase and supplied with USA in place of uracil on ammonia-containing medium can grow only if the NCR pathway is inactive. A ure2 mutation or the presence of the [URE3] prion results in inactivity of Ure2p and constitutive activity of Gln3p and thus the USA+ phenotype. Mks1p acts as an inhibitor of Ure2p. The role tentatively assigned to Rtg2p in NCR is based on work presented in this study.
